Level of organisation: Cellular
Component: process sodium:potassium-exchanging ATPase activity (GO:0005391), object sodium:potassium-exchanging ATPase complex (GO:0005890), action decreased
Upstream events: Decrease, Adenosine triphosphate pool; Oxidative phosphorylation, decreased
Downstream events: Increase, Cell membrane depolarization; Decreased proximal tubular vectorial transport; Decreased, Sodium uptake in gills; Increased, intracellular sodium (Na+)
Taxa (evidence): Animals (high)
Life stages: All life stages (high)
Sex: Unspecific (high)

Name: Decreased Na/K ATPase activity
Key event 1562, AOP-Wiki

Part of:
- Uncoupling of oxidative phosphorylation leading to growth inhibition via decreased Na-K ATPase activity (AOP 266, as key event)
- Inhibition of complex I of the electron transport chain leading to chemical induced Fanconi syndrome (AOP 276, as key event)
- Na+ /K+ -ATPase inhibition leading to hypertension (AOP 516, as molecular initiating event)
- Decreased Sodium/Potassium ATPase activity leads to Heart failure (AOP 539, as molecular initiating event)
- Decreased Na/K ATPase activity leading to heart failure (AOP 556, as molecular initiating event)

How it works:
The sodium/potassium (Na/K) ATPase is an active pump that consumes ATP to transport 3 sodium ions (Na + ) out of the cell against its electrochemical gradient, in exchange for 2 potassium ions (K + ). A decrease in Na/K activity can come from a decrease in ATP available to perform this reaction or direct blocking of the pump at the catalytic binding domain and/or the Mg binding site of the enzyme.

How it is measured or detected:
Na/K ATPase activity can be measured in cell lysates preserving enzymatic activity, and corresponds to the difference between total ATPase activity and ouabain-sensitive ATPase activity. The measurement can use the leftover ATP or inorganic phosphate produced during ATP hydrolysis as its primary substrate, followed by coupling to colorimetric or fluorimetric dye (Baginski, Foa, and Zak 1967; Nowak 2002) (NovusBio kit 601-0120).
Generally Na/K ATPase activity is measured via immunoblots or spectrophotometry; historically electrophysiology measurements of charge changes was more common (Moyes et al. 2021).

Taxonomic applicability:
Life Stage: Applies to all life stages; not specific to any life stage.
Sex: Applies to both males and females; not sex-specific.
Taxonomic: Present broadly in animals as evolutionarily conserved across taxa.

References:
Baginski, E. S., P. P. Foa, and B. Zak. 1967. “Determination of Phosphate: Study of Labile Organic Phosphate Interference.” Clinica Chimica Acta 15(1):155–58. Retrieved December 6, 2017
Moyes, C.D. Dastjerdi, S.H., Robertson, R.M. 2021. Measuring enzyme activities in crude homogenates: Na+/K+-ATPase as a case study in optimizing assays. Comparative Biochemistry and Physiology, Part B 255: 110577.
Nowak, Grazyna. 2002. “Protein Kinase C-Alpha and ERK1/2 Mediate Mitochondrial Dysfunction, Decreases in Active Na+ Transport, and Cisplatin-Induced Apoptosis in Renal Cells.” The Journal of Biological Chemistry 277(45):43377–88. Retrieved December 5, 2017 (http://www.ncbi.nlm.nih.gov/pubmed/12218054).
NOTE: Italics indicate edits from John Frisch September 2024